MNXR156985: Exchange of 1-Lignocericylglycerophosphocholine (24:0), Lysopc A C24

Reaction: 1-tetracosanoyl-sn-glycero-3-phosphocholine [side 1] = 1-tetracosanoyl-sn-glycero-3-phosphocholine [side 2]
Mass and charge balanced. Transport between compartments.
Compounds:
- 1-tetracosanoyl-sn-glycero-3-phosphocholine (MNXM60768; chebi:86260), C32H66NO7P, charge 0, SMILES CCCCCCCCCCCCCCCCCCCCCCCC(=O)OC[C@@H](O)COP(=O)([O-])OCC[N+](C)(C)C

The same reaction in each source database:
- BiGG EX_pcholn24_hs_e (Exchange of 1-Lignocericylglycerophosphocholine (24:0), Lysopc A C24): 1-Lignocericylglycerophosphocholine (24:0), Lysopc A C24 [model boundary] = 1-Lignocericylglycerophosphocholine (24:0), Lysopc A C24 [extracellular]
- BiGG PCHOLN264_HSt1e (Transport of 1-Lignocericylglycerophosphocholine (24:0), Lysopc A C24, Vescicular): 1-Lignocericylglycerophosphocholine (24:0), Lysopc A C24 [cytosol] = 1-Lignocericylglycerophosphocholine (24:0), Lysopc A C24 [extracellular]
- VMH PCHOLN264_HSt1e: 1-Lignocericylglycerophosphocholine (24:0), Lysopc A C24 [extracellular] => 1-Lignocericylglycerophosphocholine (24:0), Lysopc A C24 [cytosol]
